Pathway figure: Schematic model illustrates the role of Sirtuin 5 (SIRT5) in the regulation of follicular recruitment in chickens through its influence on the autophagy-lysosome pathway in granulosa cells (GCs)
Paper: Multi-omics analyses reveal that sirtuin 5 promotes the development of pre-recruitment follicles by inhibiting the autophagy-lysosome pathway in chicken granulosa cells. Ruotong Zou, et al. Poult Sci. 2025 Mar;104(3). PMC11872079, F8
Possible Homo sapiens genes, matched automatically to the figure's text: F2, F3, F5, SIRT5, LAMP1

Caption: Schematic model illustrates the role of Sirtuin 5 (SIRT5) in the regulation of follicular recruitment in chickens through its influence on the autophagy-lysosome pathway in granulosa cells (GCs). The upregulation of SIRT5 inhibits excessive autophagy, stabilize mitochondrial activity, reduce oxidative stress, and enhance lipid droplet formation, which contribute to the promotion of follicular recruitment in chickens. This provides insights into the molecular control of reproductive processes in chickens
